# References for The Bile Acid:Na+ Symporter (BASS) Family (TC 2.A.28)

Abe, T., Y. Kanemitu, M. Nakasone, I. Kawahata, T. Yamakuni, A. Nakajima, N. Suzuki, M. Nishikawa, T. Hishinuma, and Y. Tomioka. (2013). SLC10A4 is a protease-activated transporter that transports bile acids. J Biochem 154: 93-101.
Ashikov, A., N. Abu Bakar, X.Y. Wen, M. Niemeijer, G. Rodrigues Pinto Osorio, K. Brand-Arzamendi, L. Hasadsri, H. Hansikova, K. Raymond, D. Vicogne, N. Ondruskova, M.E.H. Simon, R. Pfundt, S. Timal, R. Beumers, C. Biot, R. Smeets, M. Kersten, K. Huijben, , P.T.A. Linders, G. van den Bogaart, S.A.F.T. van Hijum, R. Rodenburg, L.P. van den Heuvel, F. van Spronsen, T. Honzik, F. Foulquier, M. van Scherpenzeel, D.J. Lefeber, , W. Mirjam, B. Han, M. Helen, M. Helen, V.H. Peter, V.K. Jiddeke, M. Diego, M. Lars, B.H. Katja, H. Jozef, A. Majid, C. Kevin, and T.W.N. Johann. (2018). Integrating glycomics and genomics uncovers SLC10A7 as essential factor for bone mineralization by regulating post-Golgi protein transport and glycosylation. Hum Mol Genet 27: 3029-3045.
Ayewoh, E.N., L.C. Czuba, T.T. Nguyen, and P.W. Swaan. (2020). S-acylation status of bile acid transporter hASBT regulates its function, metabolic stability, membrane expression, and phosphorylation state. Biochim. Biophys. Acta. Biomembr 183510. [Epub: Ahead of Print]
Banerjee, A. and P.W. Swaan. (2006). Membrane topology of human ASBT (SLC10A2) determined by dual label epitope insertion scanning mutagenesis. New evidence for seven transmembrane domains. Biochemistry 45: 943-953.
Chen, Y.H., D.J. Tsuei, M.W. Lai, W.H. Wen, C.L. Chiang, J.F. Wu, H.L. Chen, H.Y. Hsu, Y.H. Ni, and M.H. Chang. (2022). Genetic variants of NTCP gene and hepatitis B vaccine failure in Taiwanese children of hepatitis B e antigen positive mothers. Hepatol Int 16: 789-798.
Claro da Silva, T., J.E. Polli, and P.W. Swaan. (2013). The solute carrier family 10 (SLC10): beyond bile acid transport. Mol Aspects Med 34: 252-269.
da Silva, T.C., N. Hussainzada, C.M. Khantwal, J.E. Polli, and P.W. Swaan. (2011). Transmembrane helix 1 contributes to substrate translocation and protein stability of bile acid transporter SLC10A2. J. Biol. Chem. 286: 27322-27332.
Dai, F., W.G. Yoo, Y. Lu, J.H. Song, J.Y. Lee, Y. Byun, J.H. Pak, W.M. Sohn, and S.J. Hong. (2020). Sodium-bile acid co-transporter is crucial for survival of a carcinogenic liver fluke Clonorchis sinensis in the bile. PLoS Negl Trop Dis 14: e0008952.
Döring, B., T. Lütteke, J. Geyer, and E. Petzinger. (2012). The SLC10 carrier family: transport functions and molecular structure. Curr Top Membr 70: 105-168.
Dubail, J., C. Huber, S. Chantepie, S. Sonntag, B. Tüysüz, E. Mihci, C.T. Gordon, E. Steichen-Gersdorf, J. Amiel, B. Nur, I. Stolte-Dijkstra, A.M. van Eerde, K.L. van Gassen, C.C. Breugem, A. Stegmann, C. Lekszas, R. Maroofian, E.G. Karimiani, A. Bruneel, N. Seta, A. Munnich, D. Papy-Garcia, M. De La Dure-Molla, and V. Cormier-Daire. (2018). SLC10A7 mutations cause a skeletal dysplasia with amelogenesis imperfecta mediated by GAG biosynthesis defects. Nat Commun 9: 3087.
Eller, C., L. Heydmann, C.C. Colpitts, E.R. Verrier, C. Schuster, and T.F. Baumert. (2018). The functional role of sodium taurocholate cotransporting polypeptide NTCP in the life cycle of hepatitis B, C and D viruses. Cell Mol Life Sci 75: 3895-3905.
Ferrada, E. and G. Superti-Furga. (2022). A structure and evolutionary-based classification of solute carriers. iScience 25: 105096.
Furumoto, T. (2016). Pyruvate transport systems in organelles: future directions in C4 biology research. Curr. Opin. Plant Biol. 31: 143-148.
Furumoto, T., T. Yamaguchi, Y. Ohshima-Ichie, M. Nakamura, Y. Tsuchida-Iwata, M. Shimamura, J. Ohnishi, S. Hata, U. Gowik, P. Westhoff, A. Bräutigam, A.P. Weber, and K. Izui. (2011). A plastidial sodium-dependent pyruvate transporter. Nature 476: 472-475.
Geyer J., B. Doring, K. Meerkamp, B. Ugele, N. Bakhiya, C.F. Fernandes, J.R. Godoy, H. Glatt, E. Petzinger. (2007). Cloning and functional characterization of human sodium-dependent organic anion transporter (SLC10A6). J. Biol. Chem. 2007 282: 19728-19741.
Geyer J., J.R. Godoy, E. Petzinger. (2004). Identification of a sodium-dependent organic anion transporter from rat adrenal gland. Biochem. Biophys. Res. Commun. 316: 300-306.
Geyer, J., C.F. Fernandes, B. Döring, S. Burger, J.R. Godoy, S. Rafalzik, T. Hübschle, R. Gerstberger, and E. Petzinger. (2008). Cloning and molecular characterization of the orphan carrier protein Slc10a4: expression in cholinergic neurons of the rat central nervous system. Neuroscience 152: 990-1005.
Gigolashvili, T., R. Yatusevich, I. Rollwitz, M. Humphry, J. Gershenzon, and U.I. Flügge. (2009). The plastidic bile acid transporter 5 is required for the biosynthesis of methionine-derived glucosinolates in Arabidopsis thaliana. Plant Cell 21: 1813-1829.
Godoy, J.R., C. Fernandes, B. Döring, K. Beuerlein, E. Petzinger, and J. Geyer. (2007). Molecular and phylogenetic characterization of a novel putative membrane transporter (SLC10A7), conserved in vertebrates and bacteria. Eur J. Cell Biol. 86: 445-460.
González, P.M., N. Hussainzada, P.W. Swaan, A.D. Mackerell, Jr, and J.E. Polli. (2012). Putative irreversible inhibitors of the human sodium-dependent bile acid transporter (hASBT; SLC10A2) support the role of transmembrane domain 7 in substrate binding/translocation. Pharm Res 29: 1821-1831.
Hagenbuch, B. (1997). Molecular properties of hepatic uptake systems for bile acids and organic acids. J. Membr. Biol. 160: 1-8.
Ho, R.H., B.F. Leake, R.L. Roberts, W. Lee, and R.B. Kim. (2004). Ethnicity-dependent polymorphism in Na+-taurocholate cotransporting polypeptide (SLC10A1) reveals a domain critical for bile acid substrate recognition. J. Biol. Chem. 279: 7213-7222.
Hu, N.J., S. Iwata, A.D. Cameron, and D. Drew. (2011). Crystal structure of a bacterial homologue of the bile acid sodium symporter ASBT. Nature 478: 408-411.
Javitt, N.B. (2020). Hepatic bile formation: bile acid transport and water flow into the canalicular conduit. Am. J. Physiol. Gastrointest Liver Physiol 319: G609-G618.
Khantwal, C.M. and P.W. Swaan. (2008). Cytosolic half of transmembrane domain IV of the human bile acid transporter hASBT (SLC10A2) forms part of the substrate translocation pathway. Biochemistry 47: 3606-3614.
Kramer, W., F. Girbig, H. Glombik, D. Corsiero, S. Stengelin, and C. Weyland. (2001). Identification of a ligand-binding site in the Na+/bile acid cotransporting protein from rabbit ileum. J. Biol. Chem. 276: 36020-36027.
Larhammar, M., K. Patra, M. Blunder, L. Emilsson, C. Peuckert, E. Arvidsson, D. Rönnlund, J. Preobraschenski, C. Birgner, C. Limbach, J. Widengren, H. Blom, R. Jahn, &.#.1.9.7.;. Wallén-Mackenzie, and K. Kullander. (2015). SLC10A4 is a vesicular amine-associated transporter modulating dopamine homeostasis. Biol Psychiatry 77: 526-536.
Liu, X., L. Yuan, L. Zhang, Y. Mu, X. Li, C. Liu, P. Lv, Y. Zhang, T. Cheng, Q. Yuan, N. Xia, X. Chen, and G. Liu. (2018). Bioinspired Artificial Nanodecoys for Hepatitis B Virus. Angew Chem Int Ed Engl 57: 12499-12503.
Mareninova, O., J.M. Shin, O. Vagin, S. Turdikulova, S. Hallen, and G. Sachs. (2005). Topography of the membrane domain of the liver Na+-dependent bile acid transporter. Biochemistry 44: 13702-13712.
Margolles, A., J.A. Moreno, D. van Sinderen, and C.G. de Los Reyes-Gavilán. (2005). Macrolide resistance mediated by a Bifidobacterium breve membrane protein. Antimicrob. Agents Chemother. 49: 4379-4381.
McConkey, M., H. Gillin, C.R.L. Webster, and M.S. Anwer. (2004). Cross-talk between protein kinases Cζ and B in cyclic AMP-mediated sodium taurocholate co-transporting polypeptide translocation in hepatocytes. J. Biol. Chem. 279: 20882-20888.
Melief, E.J., J.T. Gibbs, X. Li, R.G. Morgan, C.D. Keene, T.J. Montine, R.D. Palmiter, and M. Darvas. (2016). Characterization of cognitive impairments and neurotransmitter changes in a novel transgenic mouse lacking Slc10a4. Neuroscience 324: 399-406.
Muthusamy S., Malhotra P., Hosameddin M., Dudeja AK., Borthakur S., Saksena S., Gill RK., Dudeja PK. and Alrefai WA. (2015). N-glycosylation is essential for ileal ASBT function and protection against proteases. Am J Physiol Cell Physiol. 308(12):C964-71.
Palatini, M., S.F. Müller, K.A.A.T. Lowjaga, S. Noppes, J. Alber, F. Lehmann, N. Goldmann, D. Glebe, and J. Geyer. (2021). Mutational Analysis of the GXXXG/A Motifs in the Human Na/Taurocholate Co-Transporting Polypeptide NTCP on Its Bile Acid Transport Function and Hepatitis B/D Virus Receptor Function. Front Mol Biosci 8: 699443.
Park, J.H., M. Iwamoto, J.H. Yun, T. Uchikubo-Kamo, D. Son, Z. Jin, H. Yoshida, M. Ohki, N. Ishimoto, K. Mizutani, M. Oshima, M. Muramatsu, T. Wakita, M. Shirouzu, K. Liu, T. Uemura, N. Nomura, S. Iwata, K. Watashi, J.R.H. Tame, T. Nishizawa, W. Lee, and S.Y. Park. (2022). Structural insights into the HBV receptor and bile acid transporter NTCP. Nature 606: 1027-1031.
Patra, K., D.J. Lyons, P. Bauer, M.M. Hilscher, S. Sharma, R.N. Leão, and K. Kullander. (2015). A role for solute carrier family 10 member 4, or vesicular aminergic-associated transporter, in structural remodelling and transmitter release at the mouse neuromuscular junction. Eur J. Neurosci. 41: 316-327.
Rabus, R., D.L. Jack, D.J. Kelly and M.H. Saier, Jr. (1999). TRAP transporters: an ancient family of extracytoplasmic solute-receptor-dependent secondary active transporters. Microbiology 145: 3431-3445.
Rao, A., J. Haywood, A.L. Craddock, M.G. Belinsky, G.D. Kruh, and P.A. Dawson. (2008). The organic solute transporter α-beta, Ostα-Ostbeta, is essential for intestinal bile acid transport and homeostasis. Proc. Natl. Acad. Sci. USA 105: 3891-3896.
Reizer, J., A. Reizer and M.H. Saier, Jr. (1994). A functional superfamily of sodium/solute symporters. Biochim. Biophys. Acta 1197: 133-166.
Ruggiero, M.J., S. Malhotra, A.W. Fenton, L. Swint-Kruse, J. Karanicolas, and B. Hagenbuch. (2022). Structural Plasticity Is a Feature of Rheostat Positions in the Human Na/Taurocholate Cotransporting Polypeptide (NTCP). Int J Mol Sci 23:.
Russell, D.W. (1999). Nuclear orphan receptors control cholesterol catabolism. Cell 97: 539-542.
Sabit H., Mallajosyula SS., MacKerell AD Jr. and Swaan PW. (2013). Transmembrane domain II of the human bile acid transporter SLC10A2 coordinates sodium translocation. J Biol Chem. 288(45):32394-404.
Saier, M.H., Jr., B.H. Eng, S. Fard, J. Garg, D.A. Haggerty, W.J. Hutchinson, D.L. Jack, E.C. Lai, H.J. Liu, D.P. Nusinew, A.M. Omar, S.S. Pao, I.T. Paulsen, J.A. Quan, M. Sliwinski, T.-T. Tseng, S. Wachi, and G.B. Young. (1999). Phylogenetic characterization of novel transport protein families revealed by genome analyses. Biochim. Biophys. Acta 1422: 1-56.
Slijepcevic, D. and S.F. van de Graaf. (2017). Bile Acid Uptake Transporters as Targets for Therapy. Dig Dis 35: 251-258.
Sreedharan, S., O. Stephansson, H.B. Schiöth, and R. Fredriksson. (2011). Long evolutionary conservation and considerable tissue specificity of several atypical solute carrier transporters. Gene 478: 11-18.
Sun, A.-Q., M.A. Arrese, L. Zeng, I. Swaby, M.-M. Zhou, and F.J. Suchy. (2001). The rat liver Na+/bile acid cotransporter: importance of the cytoplasmic tail to funtion and plasma membrane targeting. J. Biol. Chem. 276: 6825-6833.
Sun, A.-Q., N. Balasubramaniyan, C.-J. Liu, M. Shahid, and F.J. Suchy. (2004). Association of the 16-kDa subunit c of vacuolar proton pump with the ileal Na+-dependent bile acid transporter. Protein-protein interaction and intracellular trafficking. J. Biol. Chem. 279: 16295-16300.
Sun, A.-Q., R. Salkar, Sachchidanand, S. Xu, L. Zeng, M.-M. Zhou, and F.J. Suchy. (2003). A 14-amino acid sequence with a β-turn structure is required for apical membrane sorting of the rat ileal bile acid transporter. J. Biol. Chem. 278: 4000-4009.
Sun, A.Q., N. Balasubramaniyan, H. Chen, M. Shahid, and F.J. Suchy. (2006). Identification of functionally relevant residues of the rat ileal apical sodium-dependent bile acid cotransporter. J. Biol. Chem. 281: 16410-16418.
Takemori, T., A. Sugimoto-Ishige, H. Nishitsuji, Y. Futamura, M. Harada, T. Kimura-Someya, T. Matsumoto, T. Honma, M. Tanaka, M. Yaguchi, K. Isono, H. Koseki, H. Osada, D. Miki, T. Saito, T. Tanaka, T. Fukami, T. Goto, M. Shirouzu, K. Shimotohno, and K. Chayama. (2022). Establishment of a Monoclonal Antibody against Human NTCP That Blocks Hepatitis B Virus Infection. J. Virol. 96: e0168621.
van der Mark, V.A., D.R. de Waart, K.S. Ho-Mok, M.M. Tabbers, H.W. Voogt, R.P. Oude Elferink, A.S. Knisely, and C.C. Paulusma. (2014). The lipid flippase heterodimer ATP8B1-CDC50A is essential for surface expression of the apical sodium-dependent bile acid transporter (SLC10A2/ASBT) in intestinal Caco-2 cells. Biochim. Biophys. Acta. 1842: 2378-2386.
Wang, L., Q. Liu, X. Hu, C. Zhou, Y. Ma, X. Wang, Y. Tang, K. Chen, X. Wang, and Y. Liu. (2022). Enhanced Oral Absorption and Liver Distribution of Polymeric Nanoparticles through Traveling the Enterohepatic Circulation Pathways of Bile Acid. ACS Appl Mater Interfaces 14: 41712-41725.
Wawrzycka, D., K. Markowska, E. Maciaszczyk-Dziubinska, M. Migocka, and R. Wysocki. (2016). Transmembrane topology of the arsenite permease Acr3 from Saccharomyces cerevisiae. Biochim. Biophys. Acta. 1859: 117-125. [Epub: Ahead of Print]
Webster, C.R., C.J. Blanch, J. Phillips, and M.S. Anwer. (2000). Cell swelling-induced translocation of rat liver Na+/taurocholate cotransport polypeptide is mediated via the phosphoinositide 3-kinase signaling pathway. J. Biol. Chem. 275: 29754-29760.
Weinman, S.A., M.W. Carruth, and P.A. Dawson. (1998). Bile acid uptake via the human apical sodium-bile acid cotransporter is electrogenic. J. Biol. Chem. 273: 34691-34695.
Wu, M.R., Y.Y. Huang, and J.K. Hsiao. (2020). Role of Sodium Taurocholate Cotransporting Polypeptide as a New Reporter and Drug-Screening Platform: Implications for Preventing Hepatitis B Virus Infections. Mol Imaging Biol 22: 313-323.
Yan, H., G. Zhong, G. Xu, W. He, Z. Jing, Z. Gao, Y. Huang, Y. Qi, B. Peng, H. Wang, L. Fu, M. Song, P. Chen, W. Gao, B. Ren, Y. Sun, T. Cai, X. Feng, J. Sui, and W. Li. (2012). Sodium taurocholate cotransporting polypeptide is a functional receptor for human hepatitis B and D virus. elife 1: e00049.
Zhang J., Fu LL., Tian M., Liu HQ., Li JJ., Li Y., He J., Huang J., Ouyang L., Gao HY. and Wang JH. (2015). Design and synthesis of a novel candidate compound NTI-007 targeting sodium taurocholate cotransporting polypeptide [NTCP]-APOA1-HBx-Beclin1-mediated autophagic pathway in HBV therapy. Bioorg Med Chem. 23(5):976-84.
Zhang, E.Y., M.A. Phelps, A. Banerjee, C.M. Khantwal, C. Chang, F. Helsper, and P.W. Swaan. (2004). Topology scanning and putative three-dimensional structure of the extracellular binding domains of the apical sodium-dependent bile acid transporter (SLC10A2). Biochemistry 43: 11380-11392.
Zhao, Y., X. Ai, M. Wang, L. Xiao, and G. Xia. (2016). A putative pyruvate transporter TaBASS2 positively regulates salinity tolerance in wheat via modulation of ABI4 expression. BMC Plant Biol 16: 109.
Zhou, X., E.J. Levin, Y. Pan, J.G. McCoy, R. Sharma, B. Kloss, R. Bruni, M. Quick, and M. Zhou. (2014). Structural basis of the alternating-access mechanism in a bile acid transporter. Nature 505: 569-573.